MNXR117036: 23S rRNA (adenine(1618)-N(6))-methyltransferase

Reaction: S-adenosyl-L-homocysteine (MNXM1102167) + an N6-methyladenine1618 in 23S rRNA (MNXM149132) + H(+) (MNXM1) = S-adenosyl-L-methionine (MNXM1363767) + adenine1618 in 23S rRNA (MNXM14390)
Mass and charge balanced.
Compounds:
- S-adenosyl-L-homocysteine (MNXM1102167; chebi:57856), C14H20N6O5S, charge 0, SMILES NC1=NC=NC2=C1N=CN2[C@@H]1O[C@H](CSCC[C@H]([NH3+])C(=O)[O-])[C@@H](O)[C@H]1O
- an N6-methyladenine1618 in 23S rRNA (MNXM149132; metacycM:23S-rRNA-N6-m-adenine1618), C11H13N5O10P2*2, charge -2, SMILES [*]OP(=O)([O-])OC[C@H]1O[C@@H](N2C=NC3=C(NC)N=CN=C32)[C@H](O)[C@@H]1OP(=O)([O-])O[*]
- H(+) (MNXM1; mnx:PROTON), H, charge 1, SMILES [H+]
- S-adenosyl-L-methionine (MNXM1363767; chebi:59789), C15H23N6O5S, charge 1, SMILES C[S+](CC[C@H]([NH3+])C(=O)[O-])C[C@H]1O[C@@H](N2C=NC3=C2N=CN=C3N)[C@H](O)[C@@H]1O
- adenine1618 in 23S rRNA (MNXM14390; metacycM:23S-rRNA-adenine-1618), C10H11N5O10P2*2, charge -2, SMILES [*]OP(=O)([O-])OC[C@H]1O[C@@H](N2C=NC3=C(N)N=CN=C32)[C@H](O)[C@@H]1OP(=O)([O-])O[*]
EC numbers: 2.1.1.181 (23S rRNA (adenine(1618)-N(6))-methyltransferase)

The same reaction in each source database:
- MetaCyc RXN-11596: S-adenosyl-L-methionine + adenine1618 in 23S rRNA => an N6-methyladenine1618 in 23S rRNA + S-adenosyl-L-homocysteine + H+
